# CYFIP1
Type: protein
Organism: Homo sapiens
Identifier: Q7L576
Protein name: Cytoplasmic FMR1-interacting protein 1

Targets:
- CYFIP1 up-regulates the activity of NHS by binding. PMID 20332100
- CYFIP1 is a component of WAVE complex (complex). PMID 15070726
- CYFIP1 is a component of WRC complex (complex). PMID 21107423